Target: MPZL1
Organism: Homo sapiens
Identifier: O95297
Protein name: Myelin protein zero-like protein 1

Regulation collected from pathway and interaction resources:
1. SRC (Proto-oncogene tyrosine-protein kinase Src) activates MPZL1 [BEL-Large-Corpus, HPRD, HPRD-phos, Li2012, PhosphoPoint, PhosphoSite, SIGNOR, SPIKE, Wang, iPTMnet, phosphoELM; PMID 10681522, 11751924, 17016520, 18578522, 18669648, 18707149, 19664994, 20068231, 15212693, 16189514]
2. PTPN11 (Tyrosine-protein phosphatase non-receptor type 11) inhibits MPZL1 [BioGRID, DEPOD, HINT, HPRD, HPRD-phos, IntAct, SIGNOR, SPIKE, Wang; PMID 9792637, 10681522, 33961781, 11751924, 15588985, 16189514]
3. MPZL1 (Myelin protein zero-like protein 1) acts on MPZL1 [CellChatDB, CellPhoneDB, Cellinker, HINT, ICELLNET; PMID 30392906, 35922511]
4. Signalling regulators without a cited paper, each acts on MPZL1: MPZ [CellChatDB, Wang]
5. AR (Androgen receptor) regulates transcription of MPZL1 [ARACNe-GTEx, HTRIdb, ReMap, DoRothEA confidence C; PMID 20610535]
6. Dephosphorylation at Tyr200 by PTPN11 [HPRD; PMID 15588985, 9792637]
7. Dephosphorylation at Tyr241 by PTPN11 [DEPOD, HPRD; PMID 10681522, 9792637, 11751924, 15588985]
8. Phosphorylation at Tyr241 by SRC [BEL-Large-Corpus, HPRD, KEA, PhosphoSite, SIGNOR, phosphoELM; PMID 10681522, 11751924, 20068231, 15212693]
9. Dephosphorylation at Tyr263 by PTPN11 [DEPOD, HPRD; PMID 10681522, 9792637, 11751924, 15588985]
10. Phosphorylation at Tyr263 by SRC [BEL-Large-Corpus, HPRD, KEA, Li2012, PhosphoSite, SIGNOR, phosphoELM; PMID 10681522, 11751924, 17016520, 18578522, 18669648, 18707149, 19664994, 20068231, 15212693]; PTPN11 [SIGNOR; PMID 10681522]
11. Binding partners, no direction known: EXOSC4 [HPRD, SPIKE; PMID 15231747, 16189514]

Intercellular roles and location: adhesion, cell adhesion, cell surface, cell surface ligand, extracellular, intracellular, ligand, plasma membrane, plasma membrane transmembrane, receptor, transmembrane, transmembrane predicted
NetPath pathways: Epidermal growth factor receptor (EGFR); T Cell Receptor (TCR)